Pathway: hydrogen sulfide biosynthesis
Organism: Bacillus cytotoxicus (strain DSM 22905 / CIP 110041 / 391-98 / NVH 391-98)

Class: Sulfur metabolism

Sub-pathway: sulfite from sulfate
Member: Adenosine 5'-phosphosulfate reductase, gene cysH (Bcer98_1143), UniProt A7GMW0, EC 1.8.4.10
  [thioredoxin]-disulfide + sulfite + AMP + 2 H(+) = adenosine 5'-phosphosulfate + [thioredoxin]-dithiol [RHEA:21976]
  Cofactors: [4Fe-4S] cluster
  Location: Cytoplasm
  Function: Catalyzes the formation of sulfite from adenosine 5'-phosphosulfate (APS) using thioredoxin as an electron donor.
  Evidence for the pathway: by sequence model
Step 1 of 3: Sulfate adenylyltransferase, gene sat (Bcer98_1144), UniProt A7GMW1, EC 2.7.7.4
  sulfate + ATP + H(+) = adenosine 5'-phosphosulfate + diphosphate [RHEA:18133]
  Evidence for the pathway: by sequence model
